Probable deoxycholate-binding periplasmic protein YgiS (ygiS, b3020, UniProt Q46863)

Organism: Escherichia coli K-12 MG1655
General function: transmembrane transport
Specific function: Probably part of a deoxycholate transport system. Its expression in the presence of deoxycholate in a ygiS deletion mutant increases intracellular deoxycholate levels and decreases cell growth; higher expression in the presence of deoxycholate inhibits cell growth completely. Bile acid detergents such as deoxycholate are important for host defense against bacterial growth in the gall bladder and duodenum.

Gene Ontology
Function: ATP-binding cassette (ABC) transporter complex; periplasmic space; transmembrane transport